Causal activity model. Organism: Drosophila melanogaster.

1. activity of Tom5 (part of TOM complex) [GO_REF:0000015]
   occurs in: mitochondrial outer membrane [PMID 36517509]
   part of: TOM-TIM23-SORT-mediated protein insertion into the mitochondrial inner membrane [PMID 36517509]
   is constitutively upstream of step 11 (Tom40 transmembrane protein transporter activity) [GO_REF:0000015]; step 8 (mge mitochondrial signal sequence receptor activity) [GO_REF:0000015]
2. activity of CG6878 (part of TIM23 mitochondrial import inner membrane translocase complex) [GO_REF:0000024]
   occurs in: mitochondrial inner membrane [GO_REF:0000024]
   part of: TOM-TIM23-SORT-mediated protein insertion into the mitochondrial inner membrane [GO:7770060]
   is constitutively upstream of step 10 (Tim23 membrane insertase activity) [GO_REF:0000024]; step 3 (CG7382 activity) [GO_REF:0000024]
3. activity of CG7382 (part of TIM23 mitochondrial import inner membrane translocase complex) [GO_REF:0000015]
   occurs in: mitochondrial inner membrane [GO_REF:0000111]
   part of: TOM-TIM23-SORT-mediated protein insertion into the mitochondrial inner membrane [GO_REF:0000111]
   directly positively regulates (+) step 10 (Tim23 membrane insertase activity); step 7 (Tim17b membrane insertase activity) [GO_REF:0000024]
4. mitochondrial signal sequence receptor activity, enabled by Tom20 (part of TOM complex) [GO_REF:0000024]
   occurs in: mitochondrial outer membrane [PMID 36517509]
   part of: TOM-TIM23-SORT-mediated protein insertion into the mitochondrial inner membrane [PMID 36517509]
   provides input for step 8 (mge mitochondrial signal sequence receptor activity) [GO_REF:0000033]
5. activity of Tom6 (part of TOM complex) [GO_REF:0000015]
   occurs in: mitochondrial outer membrane [PMID 36517509]
   part of: TOM-TIM23-SORT-mediated protein insertion into the mitochondrial inner membrane [PMID 36517509]
   is constitutively upstream of step 11 (Tom40 transmembrane protein transporter activity) [GO_REF:0000015]
6. activity of Tom7 (part of TOM complex) [GO_REF:0000015]
   occurs in: mitochondrial outer membrane [PMID 36517509]
   part of: TOM-TIM23-SORT-mediated protein insertion into the mitochondrial inner membrane [PMID 36517509]
   is constitutively upstream of step 11 (Tom40 transmembrane protein transporter activity) [GO_REF:0000015]
7. membrane insertase activity, enabled by Tim17b (part of TIM23 mitochondrial import inner membrane translocase complex) [GO_REF:0000024]
   input: Tim23; Tim17b; ttm50; Opa1; rho-7; Letm1; Mics1; Tmbim5; Stoml2; Mitofilin; Chchd3; Taz; COX4; COX5A; COX5B; levy; COX6B; cype; COX7A; COX7AL2; COX7C; COX8; ATPsynB; UQCR-Q
   occurs in: mitochondrial inner membrane [PMID 21998726]
   part of: TOM-TIM23-SORT-mediated protein insertion into the mitochondrial inner membrane [PMID 21998726]
8. mitochondrial signal sequence receptor activity, enabled by mge (part of TOM complex) [PMID 39575538]
   occurs in: mitochondrial outer membrane [PMID 36517509]
   part of: TOM-TIM23-SORT-mediated protein insertion into the mitochondrial inner membrane [PMID 36517509]
   provides input for step 11 (Tom40 transmembrane protein transporter activity) [GO_REF:0000024]; step 9 (ttm50 mitochondrial signal sequence receptor activity) [GO_REF:0000024]
9. mitochondrial signal sequence receptor activity, enabled by ttm50 (part of TIM23 mitochondrial import inner membrane translocase complex) [GO_REF:0000024]
   occurs in: mitochondrial inner membrane [PMID 32848200]
   part of: TOM-TIM23-SORT-mediated protein insertion into the mitochondrial inner membrane [GO_REF:0000111]
   provides input for step 10 (Tim23 membrane insertase activity) [GO_REF:0000024]; step 7 (Tim17b membrane insertase activity) [GO_REF:0000024]
10. membrane insertase activity, enabled by Tim23 (part of TIM23 mitochondrial import inner membrane translocase complex) [GO_REF:0000111]
   occurs in: mitochondrial inner membrane [GO_REF:0000024]
   part of: TOM-TIM23-SORT-mediated protein insertion into the mitochondrial inner membrane [GO_REF:0000111]
11. transmembrane protein transporter activity, enabled by Tom40 (part of TOM complex) [PMID 36517509]
   occurs in: mitochondrial outer membrane [PMID 36517509]
   part of: TOM-TIM23-SORT-mediated protein insertion into the mitochondrial inner membrane [PMID 36517509]
   provides input for step 8 (mge mitochondrial signal sequence receptor activity) [PMID 36517509]

Gene products: ATPsynB, CG6878, CG7382, COX4, COX5A, COX5B, COX6B, COX7A, COX7AL2, COX7C, COX8, Chchd3, Letm1, Mics1, Mitofilin, Opa1, Stoml2, Taz, Tim17b, Tim23, Tmbim5, Tom20, Tom40, Tom5, Tom6, Tom7, UQCR-Q, cype, levy, mge, rho-7, ttm50

Model: mitochondrial TOM-TIM23-SORT presequence import pathway (Dmel)